Hippo signaling pathway and organ size control
Hippo signaling pathway and organ size control. Lei Zhang, et al. Fly (Austin). 2009 Jan-Mar;3(1):68-73. PMC6404755, F2

The Hpo kinase cascade consists of four core proteins: Hpo, Sav, Wts, and Mats. Sav binds and regulates Hpo. Hpo phosphorylates and activates Wts. Hpo also phosphorylates Mats to enhance its ability to activate Wts. Wts phosphorylates Yki and restricts its nuclear localization. Yki forms a complex with Sd to activate Hpo target genes. Ex and Mer act in a partially redundant manner to regulate the Hpo kinase cascade. Fat is a candidate receptor and may regulate the Hpo pathway through Dachs and Ex. Ds is a candidate ligand for Fat. Fj modulates Ds/Fat interaction through phosphorylating Ds and Fat in the Golgi.

Text mining of the figure suggests these Drosophila melanogaster genes: ds, fj, Mer, dco, hpo, sav, mats, wts, yki, Diap1, CycE, sd, wg
